Ninhydrin
Homo sapiens, Comparative Toxicogenomics Database, MeSH D009555

Ninhydrin affects the activity of protein:
- TP53 (PMID 35435491)
